A KEGG ortholog group

[Functional classification]
  KEGG Orthology (KO) > Brite Hierarchies > Protein families: genetic information processing > Ubiquitin system
  Enzymes > 2. Transferases > 2.3  Acyltransferases > 2.3.2  Aminoacyltransferases > 2.3.2.31  RBR-type E3 ubiquitin transferase
  Ubiquitin system > Ubiquitin ligases (E3) > Single Ring-finger type E3 > RBR proteins

The ortholog described above: E3 ubiquitin-protein ligase RNF14
KEGG ortholog K11971
Symbol: RNF14, ARA54
EC: 2.3.2.31

[Genes in model organisms]
  Homo sapiens (human): RNF14
  Mus musculus (house mouse): Rnf14
  Caenorhabditis elegans (nematode): F56D2.2, F56D2.5
  Saccharomyces cerevisiae (budding yeast): ITT1
  Arabidopsis thaliana (thale cress): NHL8
  Rattus norvegicus (rat): Rnf14
  Danio rerio (zebrafish): 110437942, rnf14, 558876
  Schizosaccharomyces pombe (fission yeast): itt1
  Oryza sativa japonica (Japanese rice): 107277794, 4336837, 4336838, 4336840, 9266311

[References]
  Ito K et al. N-Terminally extended human ubiquitin-conjugating enzymes (E2s) mediate the ubiquitination of RING-finger proteins, ARA54 and RNF8. Eur J Biochem 268:2725-32 (2001) doi:10.1046/j.1432-1327.2001.02169.x
  Xu K et al. Regulation of androgen receptor transcriptional activity and specificity by RNF6-induced ubiquitination. Cancer Cell 15:270-82 (2009) doi:10.1016/j.ccr.2009.02.021
